Pathway figure: JAK/STAT signaling pathway: from bench to clinic
Paper: The JAK/STAT signaling pathway: from bench to clinic. Xiaoyi Hu, et al. Signal Transduct Target Ther. 2021;6:402. PMC8617206, F3
Candidate Homo sapiens genes, from OCR of the figure and alias matching: ANGPT1, ANGPT2, ANGPT4, AREG, BDNF, CSF1, EFNA1, EFNA2, EFNA3, EFNA4, EFNA5, EGF, EREG, FGF1, FGF10, FGF16, FGF17, FGF18, FGF19, FGF2, FGF20, FGF21, FGF22, FGF23, FGF3, FGF4, FGF5, FGF6, FGF7, FGF8, FGF9, FLT3LG, HGF, IGF1, IGF2, INS, KITLG, NGF, NTF3, NTF4, PDGFA, PDGFB, PDGFC, PDGFD, PGF, TGFA, VEGFA, VEGFB, VEGFC, VEGFD, PTPRC, JAK1, JAK2, JAK3, TYK2, PTS, SOAT1, STAT1, STAT2, STAT3, STAT4, STAT6, STAT5A, STAT5B, CISH, PMFBP1, CYGB

Caption: Activation and negative regulation of JAK/STAT signaling pathways. Black arrows indicate the activation process. Red dotted arrows indicated negative regulation. Activation of the JAK/STAT signaling pathway: (1) cytokines and growth factors bind to their corresponding receptors, leading to receptor dimerization and recruitment of related JAKs; (2) JAK activation leads to tyrosine phosphorylation of the receptors and formation of docking sites for STAT; (3) STATs are phosphorylated by tyrosine; (4) STATs dissociate from the receptor to form homodimers or heterodimers; (5) STAT dimers enter the nucleus, bind to DNA, and regulate transcription. Negative regulation of the JAK/STAT signaling pathway: There are three main types of proteins involved in the negative regulation of the JAK/STAT signaling pathway: the PIAS (protein inhibitor of activated STAT), CIS/SOCS (suppressor of cytokine signaling) family, and PTPs (protein tyrosine phosphatase). PIAS mainly interacts with STAT dimers to inhibit STAT binding to DNA, thereby blocking JAK/STAT signal transduction. The CIS/SOCS family negatively regulates the JAK/STAT pathway in three ways: (1) binding to a tyrosine kinase receptor to block the recruitment of STAT; (2) binding directly to JAK to inhibit its kinase activity; (3) forming an elongin B/C-cullin5 complex that degrades JAK or STAT bound to the SOCS protein through polyubiquitination and proteasome degradation. PTPs inhibit the JAK/STAT pathway by interacting with JAK, STAT, or receptors to (1) dephosphorylate the STAT dimer; (2) interact with the receptor to dephosphorylate the related JAK; and (3) in the case of CD45 (a transmembrane PTP) inhibits the phosphorylation of JAK. Created with BioRender.com
